A pathway curated in 15 organisms.

Members:
- UTP--glucose-1-phosphate uridylyltransferase (EC 2.7.7.9), 10 proteins: alpha-D-glucose 1-phosphate + UTP + H(+) = UDP-alpha-D-glucose + diphosphate
- UTP--glucose-1-phosphate uridylyltransferase 1 (EC 2.7.7.9), 5 proteins: alpha-D-glucose 1-phosphate + UTP + H(+) = UDP-alpha-D-glucose + diphosphate
- UTP--glucose-1-phosphate uridylyltransferase 2 (EC 2.7.7.9), 5 proteins: alpha-D-glucose 1-phosphate + UTP + H(+) = UDP-alpha-D-glucose + diphosphate

Pathway: nucleotide-sugar metabolism (carbohydrate metabolism).
